Sos1: innate immunity interactions
Curated in InnateDB. Organism: Mus musculus.

Egfr interacts with Sos1 (physical association). coimmunoprecipitation, renal proximal tubule, PMID 18174162; affinity chromatography technology, PMID 23027125
Shc1 interacts with Sos1 (physical association). anti bait coimmunoprecipitation, PMID 17673906; coimmunoprecipitation, T cell, T-lymphocyte cell line, PMID 8294403
Sos1 interacts with Spry4 (physical association). anti bait coimmunoprecipitation, fibroblast, embryonic fibroblast cell line, PMID 16339969; affinity chromatography technology, PMID 16339969